PRA1 family protein 3 (gene ARL6IP5, UniProt Q5E9M1, BMDBP02099)

Organism: Bos taurus
Type: enzyme
General function: Involved in protein binding
Specific function: Regulates intracellular concentrations of taurine and glutamate. Negatively modulates SLC1A1/EAAC1 glutamate transport activity by decreasing its affinity for glutamate in a PKC activity-dependent manner. May be involved in membrane traffic.

Associated metabolites
L-Glutamic acid; D-Glutamic acid